pgap3, post-GPI attachment to proteins 3 (Danio rerio)
======================================================

Lipid-related gene in the LIPID MAPS Proteome Database (LMP012325). Gene ID 100136873. UniProt A8WFS8.

Synonyms: perld1; zgc:171485
Alternate names: post-GPI attachment to proteins factor 3; PER1-like domain-containing protein 1
Function: Involved in the lipid remodeling steps of GPI-anchor maturation. {ECO:0000250}.
Similarity: Belongs to the PGAP3 family. {ECO:0000305}.
Subcellular Location: Golgi apparatus membrane {ECO:0000250}; Multi-pass membrane protein {ECO:0000250}.
GO function: hydrolase activity, acting on ester bonds (ISS)
GO process: GPI anchor biosynthetic process (IEA); GPI anchor metabolic process (ISS)
GO component: Golgi apparatus (IEA); integral component of membrane (IEA); intrinsic component of endoplasmic reticulum membrane (ISS)
Domains: Per1-like